Compound: Progoitrin
KEGG compound C08425
Also called: 2(R)-2-Hydroxy-3-butenyl glucosinolate; Glucorapiferin

Properties
- Formula: C11H19NO10S2
- Exact mass: 389.0450
- Mol weight: 389.40

Pathways
- Glucosinolate biosynthesis (map00966)

Classification
- Phytochemical compounds > Amino acid related compounds > Glucosinolates > Glucosinolates derived from methionine
- Glycosides > S-glycosides

Cross-references
- CAS: 585-95-5
- PubChem: 10620
- ChEBI: 79352 8454
- KNApSAcK: C00001486
- J-GLOBAL: J181.341B
